Data on one enzyme class from the literature (BRENDA) (part 1 of 9)
Reaction: (R)-S-lactoylglutathione = glutathione + 2-oxopropanal
Reaction and mechanism in Homo sapiens: (R)-S-lactoylglutathione = glutathione + 2-oxopropanal (mechanism) [vander Jagt 1989]
Natural substrates and products in Homo sapiens: overexpression of the enzyme completely prevents both hyperglycemia-induced advanced glycation products from methylglyoxal and increased macromolecular endocytosis [Shinohara 1998]; glutathione-methylglyoxal hemithioacetal -> (R)-S-lactoylglutathione (glutathione-methylglyoxal hemithioacetal is formed non-enzymatically from methylglyoxal and glutathione, operates in conjunction with glyoxalase II to convert cytotoxic methylglyoxal to nontoxic D-lactate) [Creighton 2001]; glutathione-methylglyoxal hemithioacetal -> (R)-S-lactoylglutathione (glutathione-methylglyoxal hemithioacetal is formed non-enzymatically from methylglyoxal and glutathione) [Mitsumoto 1999, Cameron 1999, Sakamoto 2000, Himo 2001, ichter 2001, Lupidi 2001b]; glutathione-methylglyoxal hemithioacetal -> (R)-S-lactoylglutathione (glutathione-methylglyoxal hemithioacetal is formed non-enzymatically from methylglyoxal and glutathione, Gly-I may play a critical detoxifying role in glycolysis to maintain cellular activity and viability of prostatic cancer cells) [Davidson 2002]; Glo1 is the major cellular enzyme that catalyzes the metabolism of methylglyoxal and thereby protects against dicarbonyl glycation [Ahmed 2008]; methylglyoxal + glutathione <=> (R)-S-lactoylglutathione (first step in the glyoxalase system, detoxification of methylglyoxal) [Sukdeo 2008]; the glyoxalase system is an ubiquitous pathway for the detoxification of highly reactive ketoaldehydes [Sukdeo 2008]; methylglyoxal + glutathione -> (R)-S-lactoylglutathione [Mailankot 2009, Helgager 2010, Karg 2009, Thornalley 2010, Thornalley 2009]; glutathione + methylglyoxal -> (R)-S-lactoylglutathione [Deponte 2014, Honek 2014, Wortmann 2014, Chiba 2012, Holewinski 2014]
Substrates and products in Homo sapiens: glutathione + methylglyoxal -> S-lactoylglutathione [vander Jagt 1989, Mannervik 1982, Marmstal 1979a, Antognelli 2006]; activity with glutathione analogs [vander Jagt 1989]; glutathione + phenylglyoxal -> S-mandeloylglutathione [Mannervik 1982, Marmstal 1979a]; glutathione-methylglyoxal hemithioacetal -> (R)-S-lactoylglutathione [Allen 1993b]; glutathione-methylglyoxal hemithioacetal -> (R)-S-lactoylglutathione (glutathione-methylglyoxal hemithioacetal is formed non-enzymatically from methylglyoxal and glutathione) [Creighton 2001, Davidson 2002]; (R)-S-lactoylglutathione -> glutathione + methylglyoxal [Akoachere 2005]; glutathione + methylglyoxal -> S-D-lactoylglutathione [Antognelli 2006, Miller 2006, Ariza 2006, Kuhla 2007]; glutathione ethyl ester + methylglyoxal -> ? [Ariza 2006]; glutathione ethyl ester + methylglyoxal -> S-lactoylglutathionyl ethyl ester [Ariza 2006]; glutathione isopropyl ester + methylglyoxal -> S-lactoylglutathionyl isopropyl ester [Ariza 2006]; N1-glutathionylspermidine + methylglyoxal -> ? (specificity constant of N1-glutathionylspermidine 50fold less than of glutathione) [Ariza 2006]; trypanothione + methylglyoxal -> S,S'-bis((R)-lactoyl)trypanothione [Ariza 2006]; methylglyoxal + glutathione -> S-((R)-lactoyl)glutathione (product: determined monitoring the increase in absorbance at 240 nm for 5 min at 25°C, pH 7.0) [Takasawa 2008]; methylglyoxal + glutathione -> (R)-S-lactoylglutathione [Inagi 2010, Louie 2010, Takeuchi 2010, More 2009, Bair 2010, Birkenmeier 2010]; methylglyoxal + glutathione -> S-D-lactoylglutathione [Liu 2010]; glutathione + methylglyoxal -> S-((R)-lactoyl)glutathione [Liu 2011]; glutathione + methylglyoxal -> (R)-S-lactoylglutathione [Hanssen 2014, Hikita 2015]; glutathione + methylglyoxal -> (R)-S-lactoylglutathione (the reverse reaction from the hemithioacetate intermediate proceeds non-enzymatically) [Honek 2014]; glutathione + methylglyoxal -> (R)-S-lactoylglutathione (glyoxalase I catalyzes the isomerization of a hemithioacetal, formed from glutathione and methylglyoxal, to lactic acid thioester) [Chiba 2012]
Cofactors in Homo sapiens: glutathione [Inagi 2010, Mailankot 2009, Liu 2010, Louie 2010, Takeuchi 2010, More 2009, Helgager 2010, Bair 2010, Karg 2009, Thornalley 2010, Birkenmeier 2010, Thornalley 2009]
Metals and ions in Homo sapiens: Zn2+ (zinc metalloenzymes) [vander Jagt 1989]; Zn2+ (metalloenzyme with one Zn2+ per subunit) [vander Jagt 1989, Aronsson 1979]; Zn2+ zinc metalloenzymes [Cameron 1997]; Co2+ (66% of activity with Zn2+) [Creighton 2001]; Mg2+ (101% of activity with Zn2+) [Creighton 2001]; Mn2+ (67% of activity with Zn2+) [Creighton 2001]; Zn2+ (required for activity) [Creighton 2001]; Zn2+ [Cameron 1999, Ariza 2006]; Zn2+ (metal center of the active site zinc complex plays a direct catalytical role by binding the substrate and stabilizing the proposed enediolate reaction intermediate, one Zn2+-ion per active site) [ichter 2001]; Zn2+ (glyoxalase I is a zinc-binding enzyme that has an outstanding role in the metabolism of the major precursors of advanced glycation end products (AGEs): methylglyoxal and glyoxal) [Kalousova 2008]; Co2+ (reactivation of apo gly I) [Sukdeo 2008]; Mg2+ (reactivation of gly I) [Sukdeo 2008]; Ni2+ (reactivation of apo gly I) [Sukdeo 2008]; Zn2+ (required) [Deponte 2014]; Zn2+ (activates, Zn2+ -activation class. Presence of two active sites, with each active-site Zn2+ ion bound by two amino acid residues from one subunit and two other residues from the second subunit. Water molecules are proximal to the Zn2+ centre. The presence of a repeating betalphabetabetabeta secondary-structural motif is discovered in the molecular structure) [Honek 2014]; Zn2+ (required, zinc enzyme) [Chiba 2012]
Activators (+) in Homo sapiens: glyoxalase I protein amounts are 1.5fold increased in early Alzheimers disease subjects [Kuhla 2007]
Inhibitors (-) in Homo sapiens: S-p-bromobenzylglutathione [Mannervik 1982, Cameron 1999]; GSH (non-linear inhibition) [Marmstal 1979a]; Cbz-GSH [Allen 1993a]; chrysin [Allen 1993a]; coumarin-10 [Allen 1993a]; coumarin-4 [Allen 1993a]; coumarin-5 [Allen 1993a]; coumarin-8 [Allen 1993a]; coumarin-9 [Allen 1993a]; fisetin [Allen 1993a]; Lapachol [Allen 1993a]; Lawsone [Allen 1993a]; substrate-analogue inhibitors and transition-state inhibitors [Allen 1993a]; morin [Allen 1993a]; norlapachol [Allen 1993a]; phthicol [Allen 1993a]; quercetin [Allen 1993a]; S-(4-nitrobenzyloxycarbonyl)glutathione [Allen 1993a, Allen 1993b]; S-(p-bromobenzyl)glutathione [Allen 1993a, Chiba 2012]; GSH (weak) [Allen 1993b]; S-p-bromobenzylglutathione (competitive) [Allen 1993b]; S-(N-p-iodophenyl-N-hydroxycarbamoyl)glutathione [Creighton 2001]; S-benzylglutathione [Creighton 2001, Honek 2014]; S-nitroso-N-acetyl-D,L-penicillamine (released NO inhibits glyoxalase I by reversible modification at a critical thiol residue, inactivation is reversed by reducing agents) [Mitsumoto 1999]; S-nitrosocysteine (released NO inhibits glyoxalase I by reversible modification at a critical thiol residue, inactivation is reversed by reducing agents) [Mitsumoto 1999]; S-nitrosoglutathione (glyoxal I activity in cells decreases rapidly within 30 min and reaches 10% of the control level within 2 h, activity returns to approx. 80% and 70% after removal of S-nitrosoglutathione or incubation with dithiothreitol, respectively, released NO inhibits glyoxalase I by reversible modification at a critical thiol residue, inactivation is reversed by reducing agents) [Mitsumoto 1999]; S-(N-hydroxy-N-methylcarbamoyl)glutathione [Cameron 1999]; S-(N-hydroxy-N-p-bromophenylcarbamoyl)glutathione [Cameron 1999]; S-(N-hydroxy-N-p-iodophenylcarbamoyl)glutathione [Cameron 1999]; S-p-nitrobenzyloxycarbonylglutathione [Cameron 1999]; S-(N-hydroxy-N-bromophenylcarbamoyl)gluthatione (IC50 0.06 microM) [Akoachere 2005]; S-(N-hydroxy-N-chlorophenylcarbamoyl)gluthatione (IC50 0.09 microM) [Akoachere 2005]; S-(N-hydroxy-N-phenylcarbamoyl)gluthatione (IC50 2.5 microM) [Akoachere 2005]; (Z)-1-[N-(2-aminoethyl)-N-(2-ammonioethyl)amino]diazen-1-ium-1,2-diolate (decreases glyoxalase I expression and activity relative to untreated control cells, cells undergo apoptosis, apoptosis increases further on co-incubation with high glucose) [Miller 2006]; S-4-bromobenzylglutathione cyclopentyl diester (detanonoate, NO donor, competitive inhibitor, concentration-dependent down-regulation of glyoxalase I, increases intracellular methylglyoxal and causes apoptosis, overexpression of glyoxalase I protects against S-4-bromobenzylglutathione cyclopentyl diester-induced apoptosis under high glucose conditions) [Miller 2006]
Inhibitors (-) in Homo sapiens: S-2,4-dinitrophenylglutathione [Ariza 2006]; S-2,4-dinitrophenylglutathionylspermidine [Ariza 2006]; S-4-bromobenzylglutathione [Ariza 2006, Takasawa 2011]; S-4-bromobenzylglutathionylspermidine (linear competitive inhibitor) [Ariza 2006]; reducing glyoxalase I RNA levels with advancing stage of Alzheimers disease and with increasing age, continuously decrease in middle and late stages of Alzheimers disease, glyoxalase I activity neither significantly changes with age nor with the course of the disease [Kuhla 2007]; exposure of HPMC cells to heat-sterilized peritoneal dialysis fluids results in reduced GLO-I activity, GSH depletion, and a decrease in cell viability. Pretreatment of heat-sterilized peritoneal dialysis with either a combination of GLO-I and GSH markedly reduces inhibitory effects toward HPMC cells. Exposure of HPMC cells to L-2-oxothiazolidine-carboxylic acid increases cellular GSH and prevents loss of GLO-I activity in response to heat-sterilized peritoneal dialysis [Korybalska 2006]; baicalein (79% inhibition of rhGLO I at 0.1 mM) [Takasawa 2008]; Baicalin (30% inhibition of rhGLO I at 0.1 mM) [Takasawa 2008]; hyperin (below 5% inhibition of rhGLO I at 0.1 mM) [Takasawa 2008]; kaempferol (60% inhibition of rhGLO I at 0.1 mM) [Takasawa 2008]; luteolin (90% inhibition of rhGLO I at 0.1 mM) [Takasawa 2008]; myricetin (75% inhibition of rhGLO I at 0.1 mM) [Takasawa 2008]; naringenin (50% inhibition of rhGLO I at 0.1 mM) [Takasawa 2008]; oroxylin A (140% inhibition of rhGLO I at 0.1 mM) [Takasawa 2008]; quercetin (78% inhibition of rhGLO I at 0.1 mM) [Takasawa 2008]; S-p-bromobenzylglutathione (55% inhibition of rhGLO I at 0.1 mM) [Takasawa 2008]; Co2+ (apo form reactivated) [Sukdeo 2008]; Mg2+ (apo form reactivated) [Sukdeo 2008]; Ni2+ (apo form reactivated) [Sukdeo 2008]; Zn2+ (apo form reactivated) [Sukdeo 2008]; curcumin (competitve inhibition, structually related to glutathione, Dixon plot analysis, pH 7.0, 30°C, more efficient inhibition of GLO1 compared to quercetin, myricetin, kaempferol, luteolin, or rutin as inhibitor, results in a decrease of D-lactate release) [Santel 2008]; kaempferol (competitve inhibition, structually related to glutathione, Dixon plot analysis, significantly lower inhibition than that with curcumin, pH 7.0, 30°C, results in a decrease of D-lactate release) [Santel 2008]; luteolin (competitve inhibition, structually related to glutathione, Dixon plot analysis, significantly lower inhibition than that with curcumin, pH 7.0, 30°C, results in a decrease of D-lactate release) [Santel 2008]
Inhibitors (-) in Homo sapiens: myricetin (competitve inhibition, structually related to glutathione, Dixon plot analysis, significantly lower inhibition than that with curcumin, pH 7.0, 30°C, results in a decrease of D-lactate release) [Santel 2008]; quercetin (competitve inhibition, structually related to glutathione, Dixon plot analysis, significantly lower inhibition than that with curcumin, pH 7.0, 30°C, results in a decrease of D-lactate release) [Santel 2008]; rutin (competitve inhibition, structually related to glutathione, Dixon plot analysis, significantly lower inhibition than that with curcumin, pH 7.0, 30°C, results in a decrease of D-lactate release) [Santel 2008]; (S)-4-bromobenzylglutathione cyclopentyl diester (competitive inhibitor of GLOI) [Mailankot 2009]; bisdemethoxycurcumin [Liu 2010]; curcumin (efficient inhibitor) [Liu 2010]; indomethacin [Liu 2010]; S-(N-hydroxy-N-p-iodophenylcarbamoyl) glutathione (tight binding competitive inhibitor of human GLOI) [Liu 2010]; buthionine sulfoximine (58% loss in Gly-I activity by 0.05 mM buthionine sulfoximine) [Louie 2010]; glycerol (64% loss in Gly-I activity by 2.5% (v/v) glycerol, Gly-I inactivation by glycerol is fully prevented or reversed by 0.5 mM N-acetylcysteine) [Louie 2010]; HgCl2 (67% loss in Gly-I activity by 0.03 mM HgCl2, Gly-I inactivation by HgCl2 is fully prevented or reversed by 0.5 mM N-acetylcysteine) [Louie 2010]; (2S)-2-amino-3-[([(2R)-3-[(4-bromobenzyl)sulfanyl]-1-[(carboxymethyl)amino]-1-oxopropan-2-yl]carbamoyl)amino]propanoic acid [More 2009]; (S)-4-bromobenzyl glutathione (potent Glx-I inhibitor) [More 2009]; NH2-gamma-Gla[-Glu(CON(OH)-4-bromophenyl)Gly-OH]-OH [More 2009]; NH2-gamma-Glu[-D-Glu(CON(OH)-4-bromophenyl)-Gly-OH]-OH [More 2009]; NH2-gamma-Glu[-Dab(N-(4-bromobenzoyl)-N'-hydroxyl)-Gly-OH]-OH [More 2009]; NH2-gamma-Glu[-Glu(CON(OH)-4-bromophenyl)-Gly-OH]-OH [More 2009]; zinc (2S)-2-amino-3-([(3R)-3-([[(4-bromophenyl)(hydroxy)carbamoyl]sulfanyl]methyl)-4-[(carboxylatomethyl)amino]-4-oxobutanoyl]amino)propanoate [More 2009]; zinc (2S)-2-amino-3-[([(2R)-3-[[(4-bromophenyl)(hydroxy)carbamoyl]sulfanyl]-1-[(carboxylatomethyl)amino]-1-oxopropan-2-yl]carbamoyl)amino]propanoate [More 2009]; bisdemethoxycurcumin (combined study of kinetic analysis, molecular docking, and molecular dynamics. A remarkable correlation is observed between the experimental inhibitory affinity and predicted binding free energy parameter. DELTAGbind,pred of a glyoxalase I/inhibitor complex can be efficiently used to interpolate the experimental inhibitory affinity of a ligand of similar nature in the glyoxalase I enzyme system. Electrostatic contribution plays an important role in the inhibitory mechanisms. Bisdemethoxycurcumin coordinates with the zinc ion) [Liu 2011]
Inhibitors (-) in Homo sapiens: curcumin (combined study of kinetic analysis, molecular docking, and molecular dynamics. A remarkable correlation is observed between the experimental inhibitory affinity and predicted binding free energy parameter. DELTAGbind,pred of a glyoxalase I/inhibitor complex can be efficiently used to interpolate the experimental inhibitory affinity of a ligand of similar nature in the glyoxalase I enzyme system. Electrostatic contribution plays an important role in the inhibitory mechanisms. Curcumin coordinates with the zinc ion) [Liu 2011]; fenoprofen (combined study of kinetic analysis, molecular docking, and molecular dynamics. A remarkable correlation is observed between the experimental inhibitory affinity and predicted binding free energy parameter. DELTAGbind,pred of a glyoxalase I/inhibitor complex can be efficiently used to interpolate the experimental inhibitory affinity of a ligand of similar nature in the glyoxalase I enzyme system. Electrostatic contribution plays an important role in the inhibitory mechanisms) [Liu 2011]; indomethacin (combined study of kinetic analysis, molecular docking, and molecular dynamics. A remarkable correlation is observed between the experimental inhibitory affinity and predicted binding free energy parameter. DELTAGbind,pred of a glyoxalase I/inhibitor complex can be efficiently used to interpolate the experimental inhibitory affinity of a ligand of similar nature in the glyoxalase I enzyme system. Electrostatic contribution plays an important role in the inhibitory mechanisms. Indomethacin coordinates with the zinc ion and is able to occupy all four enzyme subsites, both subsites C and D may be occupied simultaneously) [Liu 2011]; Ketoprofen (combined study of kinetic analysis, molecular docking, and molecular dynamics. A remarkable correlation is observed between the experimental inhibitory affinity and predicted binding free energy parameter. DELTAGbind,pred of a glyoxalase I/inhibitor complex can be efficiently used to interpolate the experimental inhibitory affinity of a ligand of similar nature in the glyoxalase I enzyme system. Electrostatic contribution plays an important role in the inhibitory mechanisms) [Liu 2011]; Tolmetin (combined study of kinetic analysis, molecular docking, and molecular dynamics. A remarkable correlation is observed between the experimental inhibitory affinity and predicted binding free energy parameter. DELTAGbind,pred of a glyoxalase I/inhibitor complex can be efficiently used to interpolate the experimental inhibitory affinity of a ligand of similar nature in the glyoxalase I enzyme system. Electrostatic contribution plays an important role in the inhibitory mechanisms. Tolmetin coordinates with the zinc ion) [Liu 2011]
Inhibitors (-) in Homo sapiens: Zomepirac (combined study of kinetic analysis, molecular docking, and molecular dynamics. A remarkable correlation is observed between the experimental inhibitory affinity and predicted binding free energy parameter. DELTAGbind,pred of a glyoxalase I/inhibitor complex can be efficiently used to interpolate the experimental inhibitory affinity of a ligand of similar nature in the glyoxalase I enzyme system. Electrostatic contribution plays an important role in the inhibitory mechanisms) [Liu 2011]; (3Z)-3-(1,3-benzothiazol-2-yl)-4-(4-methoxyphenyl)but-3-enoic acid (inhibitor based on binding mode of myricetin, contributuion of the Zn2+-chelating group to inhibitory activity) [Takasawa 2011]; 2-([(4-methoxyphenyl)carbonyl]amino)-1-benzothiophene-3-carboxylic acid (inhibitor based on binding mode of myricetin) [Takasawa 2011]; 2-([(4-methoxyphenyl)carbonyl]amino)benzoic acid (inhibitor based on binding mode of myricetin) [Takasawa 2011]; myricetin (substrate transition-state (Zn2+-bound methylglyoxal-glutathione hemithioacetal) mimetic inhibitor) [Takasawa 2011]; (1E,4Z,6E)-4-(4-hydroxy-3-methoxybenzylidene)-1-(3-hydroxy-4-methoxyphenyl)-7-(4-hydroxy-3-methoxyphenyl)hepta-1,6-diene-3,5-dione (three-ring curcumin derivative, in binding model two rings lay in the opening of the active site, the third is buried into hydrophobic pocket site) [Yuan 2011]; (1E,6E)-4-(3,4-dimethoxybenzylidene)-1,7-bis(4-hydroxy-3-methoxyphenyl)hepta-1,6-diene-3,5-dione (three-ring curcumin derivative, in binding model two rings lay in the opening of the active site, the third is buried into hydrophobic pocket site) [Yuan 2011]; (1E,6E)-4-(3-fluorobenzylidene)-1,7-bis(4-hydroxy-3-methoxyphenyl)hepta-1,6-diene-3,5-dione (three-ring curcumin derivative, in binding model two rings lay in the opening of the active site, the third is buried into hydrophobic pocket site) [Yuan 2011]; (1E,6E)-4-(4-fluorobenzylidene)-1,7-bis(4-hydroxy-3-methoxyphenyl)hepta-1,6-diene-3,5-dione (three-ring curcumin derivative, in binding model two rings lay in the opening of the active site, the third is buried into hydrophobic pocket site) [Yuan 2011]; 4-[(4E)-5-(3,4-dimethoxyphenyl)-2-[(2E)-3-(3,4-dimethoxyphenyl)prop-2-enoyl]-3-oxopenta-1,4-dien-1-yl]benzene-1,2-dicarbaldehyde (three-ring curcumin derivative, in binding model two rings lay in the opening of the active site, the third is buried into hydrophobic pocket site) [Yuan 2011]; posttranslational modification of Glo1 by oxidized glutathione (GSSG) and nitrosylation strongly inhibits Glo1 activity [Hanssen 2014]
Inhibitors (-) in Homo sapiens: 1'-hydroxy-6'-phenyl-3,4'-bipyridin-2'(1'H)-one [Chiba 2012]; 1-hydroxy-4,6-diphenylpyridin-2(1H)-one [Chiba 2012]; 1-hydroxy-4-phenyl-6-(1H-pyrrolo[2,3-b]pyridin-5-yl)pyridin-2(1H)-one [Chiba 2012]; 1-hydroxy-6-(1-pentyl-1H-pyrrolo[2,3-b]pyridin-5-yl)-4-phenylpyridin-2(1H)-one [Chiba 2012]; 1-hydroxy-6-(1H-indol-5-yl)-4-phenylpyridin-2(1H)-one [Chiba 2012]; 1-hydroxy-6-phenyl-4-(thiophen-3-yl)pyridin-2(1H)-one [Chiba 2012]; 1-hydroxy-6-phenyl-4-[4-(trifluoromethyl)phenyl]pyridin-2(1H)-one [Chiba 2012]; 1-hydroxy-6-[1-(2-methoxyethyl)-1H-indol-5-yl]-4-phenylpyridin-2(1H)-one [Chiba 2012]; 1-hydroxy-6-[1-(2-methoxyethyl)-1H-pyrrolo[2,3-b]pyridin-5-yl]-4-phenylpyridin-2(1H)-one [Chiba 2012]; 1-hydroxy-6-[1-(3-methoxypropyl)-1H-indol-5-yl]-4-phenylpyridin-2(1H)-one [Chiba 2012]; 1-hydroxy-6-[1-(3-methoxypropyl)-1H-pyrrolo[2,3-b]pyridin-5-yl]-4-phenylpyridin-2(1H)-one [Chiba 2012]; 3-[[5-(1-hydroxy-6-oxo-4-phenyl-1,6-dihydropyridin-2-yl)-1H-indol-1-yl]methyl]benzamide [Chiba 2012]; 3-[[5-(1-hydroxy-6-oxo-4-phenyl-1,6-dihydropyridin-2-yl)-1H-pyrrolo[2,3-b]pyridin-1-yl]methyl]benzamide [Chiba 2012]; 4,6-diphenyl-N-hydroxypyridone (a lead compound for non-peptidic inhibitor screening against glyoxalase I) [Chiba 2012]; 4-(biphenyl-4-yl)-1-hydroxy-6-phenylpyridin-2(1H)-one [Chiba 2012]; 4-(but-1-yn-1-yl)-1-hydroxy-6-phenylpyridin-2(1H)-one [Chiba 2012]; 4-butyl-1-hydroxy-6-phenylpyridin-2(1H)-one [Chiba 2012]; 6-(1-butyl-1H-pyrrolo[2,3-b]pyridin-5-yl)-1-hydroxy-4-phenylpyridin-2(1H)-one [Chiba 2012]; design of 4-(7-azaindole)-substituted 6-phenyl-N-hydroxypyridones, thermodynamic binding parameters, binding modeling using the enzyme's crystal structure, overview. Inhibitory activity of 6-phenyl-N-hydroxypyridones with various substituents at 4-position [Chiba 2012]; 4-bromoacetoxy-1-(S-glutathionyl)-acetoxy butane (competitive inhibition of GLO1, the inhibitor is able to covalently bind to the free sulfhydryl group of Cys60 in the hydrophobic binding pocket adjacent to the enzyme active site and partially inactivate the enzyme, no complete inhibition, binding structure analysis, overview) [Holewinski 2014]; isolupalbigenin (treatment of HL-60 cells leads to significant accumulation of substrate methylglyoxal and the caspase 3 activity of the cell lysate increases. Compound shows anti-proliferative activity against HL-60 cells) [Hikita 2015]

Enzyme: EC 4.4.1.5: lactoylglutathione lyase.
Class: Lyases > Carbon-sulfur lyases > Carbon-sulfur lyases (only sub-subclass identified to date)
Synonyms: GLXI, glyoxalase I, methylglyoxylase, ketone-aldehyde mutase, glyoxylase I, aldoketomutase, lyase, lactoylglutathione, methylglyoxalase, S-D-lactoylglutathione methylglyoxal lyase, Gly I, GloI, Glo1, GmGlyox I, Glx I, Glb33, PfGlx I, gly-I, SpGlo1, GLO-I, glyoxalase-I, Glx-I, LGL, GloA1, GloA2, GloA3, lactoylglutathione methylglyoxal lyase, YaiA, lactoylglutathione lyase, glyoxalase-1, glyoxalase 1, S-D-lactoylglutathione:methylglyoxal lyase, GLO I, rhGLO I, GLO-1, GLI, GLY1, Glx1, CLO GlxI, OsGLYI-11.2, GloA, S-D-lactoylglutathione methylglyoxal lyase (isomerizing), STM3117
BRENDA pathways: methylglyoxal degradation
KEGG pathways: Pyruvate metabolism
MetaCyc pathways: methylglyoxal degradation I; methylglyoxal degradation VIII
Protein in Homo sapiens: studied in [vander Jagt 1989, Marmstal 1979a, Aronsson 1979, Cameron 1997, Kim 1995, Allen 1993a, Allen 1993b, Creighton 2001, Mitsumoto 1999, Sakamoto 2000, Himo 2001, ichter 2001, Lupidi 2001b, Davidson 2002, Akoachere 2005, Miller 2006, Kuhla 2007, Korybalska 2006, Ahmed 2008, de Hemptinne 2009, Santel 2008, Inagi 2010, Mailankot 2009, Louie 2010, Antognelli 2009]; studied in [Germanova 2009, Takeuchi 2010, Davies 2009, Engelen 2009, More 2009, Helgager 2010, Bair 2010, Karg 2009, Thornalley 2010, Thornalley 2009, Skapare 2011, Hanssen 2014, Deponte 2014, Honek 2014, Wortmann 2014, Chiba 2012, Holewinski 2014]; 3 isoenzymes [Mannervik 1982]; two isoforms of glyoxalase I showing different electrophoretic properties result from a change in one amino acid residue at psotion 11 (Ala/Gln) [Ranganathan 1993]; expressed in bovine aortic endothelial cells [Shinohara 1998]; GLO1 (Q04760) [Cameron 1999, Antognelli 2006, Ariza 2006, Takasawa 2008, Sukdeo 2008, Liu 2010, Birkenmeier 2010, Hikita 2015]; caucasians [Kalousova 2008]; isoform glyoxalase I [Liu 2011, Takasawa 2011, Yuan 2011]

References:
[vander Jagt 1989] vander Jagt, D.L. The glyoxalase system (1989), Coenzymes and cofactors, Glutathione, Chem. Biochem. Med. Aspects Pt. A (Dolphin D, Poulson R, Avromonic O, eds. ) John Wiley & Sons, New York, 3, 597-641.
[Mannervik 1982] Mannervik, B.; Aronsson, A.C.; Tibbelin, G. Glyoxalase I from human erythrocytes (1982), Methods Enzymol., 90, 535-541.
[Marmstal 1979a] Marmstal, E.; Aronsson, A.C.; Mannervik, B. Comparison of glyoxalase I purified from yeast (Saccharomyces cerevisiae) with the enzyme from mammalian sources (1979), Biochem. J., 183, 23-30.
[Aronsson 1979] Aronsson, A.C.; Tibbelin, G.; Mannervik, B. Purification of glyoxalase I from human erythrocytes by the use of affinity chromatography and separation of the three isoenzymes (1979), Anal. Biochem., 92, 390-393.
[Cameron 1997] Cameron, A.D.; Olin, B.; Ridderstrom, M.; Mannervik, B.; Jones, T.A. Crystal structure of human glyoxalase I - evidence for gene duplication and 3D domain swapping (1997), EMBO J., 16, 3395-3395.
[Ranganathan 1993] Ranganathan, S.; Walsh, E.S.; Godwin, A.K.; Tew, K.D. Cloning and characterization of human colon glyoxalase-I (1993), J. Biol. Chem., 268, 5661-5667.
[Kim 1995] Kim, N.S.; Sekine, S.; Kiuchi, N.; Kato, S. cDNA cloning and characterization of human glyoxalase I isoforms from HT-1080 cells (1995), J. Biochem., 117, 359-361.
[Allen 1993a] Allen, R.E.; Lo, T.W.C.; Thornalley, P.J. Inhibitors of glyoxalase I: design, synthesis, inhibitory characteristics and biological evaluation (1993), Biochem. Soc. Trans., 21, 535-540.
[Allen 1993b] Allen, R.E.; Lo, T.W.C.; Thornalley, P.J. A simplified method for the purification of human red blood cell glyoxalase. I. Characteristics, immunoblotting, and inhibitor studies (1993), J. Protein Chem., 12, 111-119.
[Shinohara 1998] Shinohara, M.; Thornalley, P.J.; Giardino, I.; Beisswenger, P.; Thorpe, S.R.; Onorato, J.; Brownlee, M. Overexpression of glyoxalase-I in bovine endothelial cells inhibits intracellular advanced glycation endproduct formation and prevents hyperglycemia-induced increases in macromolecular endocytosis (1998), J. Clin. Invest., 101, 1142-1147.
[Creighton 2001] Creighton, D.J.; Hamilton, D.S. Brief history of glyoxalase I and what we have learned about metal ion-dependent, enzyme-catalyzed isomerizations (2001), Arch. Biochem. Biophys., 387, 1-10.
[Mitsumoto 1999] Mitsumoto, A.; Kim, K.R.; Oshima, G.; Kunimoto, M.; Okawa, K.; Iwamatsu, A.; Nakagawa, Y. Glyoxalase I is a novel nitric-oxide-responsive protein (1999), Biochem. J., 344, 837-844.
[Cameron 1999] Cameron, A.D.; Ridderstrom, M.; Olin, B.; Kavarana, M.J.; Creighton, D.J.; Mannervik, B. Reaction mechanism of glyoxalase I explored by an X-ray crystallographic analysis of the human enzyme in complex with a transition state analogue (1999), Biochemistry, 38, 13480-13490.
[Sakamoto 2000] Sakamoto, H.; Mashima, T.; Kizaki, A.; Dan, S.; Hashimoto, Y.; Naito, M.; Tsuruo, T. Glyoxalase I is involved in resistance of human leukemia cells to antitumor agent-induced apoptosis (2000), Blood, 95, 3214-3218.
[Himo 2001] Himo, F.; Siegbahn, P.E. Catalytic mechanism of glyoxalase I: a theoretical study (2001), J. Am. Chem. Soc., 123, 10280-10289.
[ichter 2001] ichter, U.; Krauss, M. Active site structure and mechanism of human glyoxalase I-an ab initio theoretical study (2001), J. Am. Chem. Soc., 123, 6973-6982.
[Lupidi 2001b] Lupidi, G.; Bollettini, M.; Venardi, G.; Marmocchi, F.; Rotilio, G. Functional residues on the enzyme active site of glyoxalase I from bovine brain (2001), Prep. Biochem. Biotechnol., 31, 317-329.
[Davidson 2002] Davidson, S.D.; Milanesa, D.M.; Mallouh, C.; Choudhury, M.S.; Tazaki, H.; Konno, S. A possible regulatory role of glyoxalase I in cell viability of human prostate cancer (2002), Urol. Res., 30, 116-121.
[Akoachere 2005] Akoachere, M.; Iozef, R.; Rahlfs, S.; Deponte, M.; Mannervik, B.; Creighton, D.J.; Schirmer, H.; Becker, K. Characterization of the glyoxalases of the malarial parasite Plasmodium falciparum and comparison with their human counterparts (2005), Biol. Chem., 386, 41-52.
[Antognelli 2006] Antognelli, C.; Baldracchini, F.; Talesa, V.N.; Costantini, E.; Zucchi, A.; Mearini, E. Overexpression of glyoxalase system enzymes in human kidney tumor (2006), Cancer J., 12, 222-228.
[Miller 2006] Miller, A.G.; Smith, D.G.; Bhat, M.; Nagaraj, R.H. Glyoxalase I is critical for human retinal capillary pericyte survival under hyperglycemic conditions (2006), J. Biol. Chem., 281, 11864-11871.
[Ariza 2006] Ariza, A.; Vickers, T.J.; Greig, N.; Armour, K.A.; Dixon, M.J.; Eggleston, I.M.; Fairlamb, A.H.; Bond, C.S. Specificity of the trypanothione-dependent Leishmania major glyoxalase I: structure and biochemical comparison with the human enzyme (2006), Mol. Microbiol., 59, 1239-1248.
[Kuhla 2007] Kuhla, B.; Boeck, K.; Schmidt, A.; Ogunlade, V.; Arendt, T.; Muench, G.; Lueth, H.J. Age- and stage-dependent glyoxalase I expression and its activity in normal and Alzheimers disease brains (2007), Neurobiol. Aging, 28, 29-41.
[Korybalska 2006] Korybalska, K.; Wisniewska-Elnur, J.; Trominska, J.; Joerres, A.; Breborowicz, A.; Witowski, J. The role of the glyoxalase pathway in reducing mesothelial toxicity of glucose degradation products (2006), Perit. Dial. Int., 26, 259-265.
[Ahmed 2008] Ahmed, U.; Dobler, D.; Larkin, S.J.; Rabbani, N.; Thornalley, P.J. Reversal of hyperglycemia-induced angiogenesis deficit of human endothelial cells by overexpression of glyoxalase 1 in vitro (2008), Ann. N. Y. Acad. Sci., 1126, 262-264.
[Kalousova 2008] Kalousova, M.; Germanova, A.; Jachymova, M.; Mestek, O.; Tesar, V.; Zima, T. A419C (E111A) polymorphism of the glyoxalase I gene and vascular complications in chronic hemodialysis patients (2008), Ann. N. Y. Acad. Sci., 1126, 268-271.
[Takasawa 2008] Takasawa, R.; Takahashi, S.; Saeki, K.; Sunaga, S.; Yoshimori, A.; Tanuma, S. Structure-activity relationship of human GLO I inhibitory natural flavonoids and their growth inhibitory effects (2008), Bioorg. Med. Chem., 16, 3969-3975.
[Sukdeo 2008] Sukdeo, N.; Honek, J.F. Microbial glyoxalase enzymes: metalloenzymes controlling cellular levels of methylglyoxal (2008), Drug Metabol. Drug Interact., 23, 29-50.
[de Hemptinne 2009] de Hemptinne, V.; Rondas, D.; Toepoel, M.; Vancompernolle, K. Phosphorylation on Thr-106 and NO-modification of glyoxalase I suppress the TNF-induced transcriptional activity of NF-kappaB (2009), Mol. Cell. Biochem., 325, 169-178.
[Santel 2008] Santel, T.; Pflug, G.; Hemdan, N.Y.; Schaefer, A.; Hollenbach, M.; Buchold, M.; Hintersdorf, A.; Lindner, I.; Otto, A.; Bigl, M.; Oerlecke, I.; Hutschenreuter, A.; Sack, U.; Huse, K.; Groth, M.; Birkemeyer, C.; Schellenberger, W.; Gebhardt, R.; Platzer, M.; Weiss, T.; Vijayalakshmi, M.A.; Krueger, M. Curcumin inhibits glyoxalase 1: a possible link to its anti-inflammatory and anti-tumor activity (2008), PLoS ONE, 3, e3508.
[Inagi 2010] Inagi, R.; Kumagai, T.; Fujita, T.; Nangaku, M. The role of glyoxalase system in renal hypoxia (2010), Adv. Exp. Med. Biol., 662, 49-55.
[Mailankot 2009] Mailankot, M.; Padmanabha, S.; Pasupuleti, N.; Major, D.; Howell, S.; Nagaraj, R.H. Glyoxalase I activity and immunoreactivity in the aging human lens (2009), Biogerontology, 10, 711-720.
[Liu 2010] Liu, M.; Yuan, M.; Luo, M.; Bu, X.; Luo, H.B.; Hu, X. Binding of curcumin with glyoxalase I: Molecular docking, molecular dynamics simulations, and kinetics analysis (2010), Biophys. Chem., 147, 28-34.
[Louie 2010] Louie, B.; Rajamahanty, S.; Pyo, P.; Choudhury, M.; Konno, S. Mode of cytotoxic action of nephrotoxic agents: oxidative stress and glutathione-dependent enzyme (2010), BJU Int., 105, 264-268.
[Antognelli 2009] Antognelli, C.; Del Buono, C.; Ludovini, V.; Gori, S.; Talesa, V.N.; Crino, L.; Barberini, F.; Rulli, A. CYP17, GSTP1, PON1 and GLO1 gene polymorphisms as risk factors for breast cancer: an Italian case-control study (2009), BMC Cancer, 9, 115.
[Germanova 2009] Germanova, A.; Germanova, A.; Tesarova, P.; Jachymova, M.; Zvara, K.; Zima, T.; Kalousova, M. Glyoxalase I Glu111Ala polymorphism in patients with breast cancer (2009), Cancer Invest., 27, 655-660.
[Takeuchi 2010] Takeuchi, M.; Kimura, S.; Kuroda, J.; Ashihara, E.; Kawatani, M.; Osada, H.; Umezawa, K.; Yasui, E.; Imoto, M.; Tsuruo, T.; Yokota, A.; Tanaka, R.; Nagao, R.; Nakahata, T.; Fujiyama, Y.; Maekawa, T. Glyoxalase-I is a novel target against Bcr-Abl+ leukemic cells acquiring stem-like characteristics in a hypoxic environment (2010), Cell Death Differ., 17, 1211-1220.
[Davies 2009] Davies, G.F.; Juurlink, B.H.; Harkness, T.A. Troglitazone reverses the multiple drug resistance phenotype in cancer cells (2009), Drug Des. Devel. Ther., 3, 79-88.
[Engelen 2009] Engelen, L.; Ferreira, I.; Brouwers, O.; Henry, R.M.; Dekker, J.M.; Nijpels, G.; Heine, R.J.; van Greevenbroek, M.M.; van der Kallen, C.J.; Blaak, E.E.; Feskens, E.J.; ten Cate, H.; Stehouwer, C.D.; Schalkwijk, C.G. Polymorphisms in glyoxalase 1 gene are not associated with vascular complications: the Hoorn and CoDAM studies (2009), J. Hypertens., 27, 1399-1403.
[More 2009] More, S.S.; Vince, R. Inhibition of glyoxalase I: the first low-nanomolar tight-binding inhibitors (2009), J. Med. Chem., 52, 4650-4656.
[Helgager 2010] Helgager, J.; Li, J.; Lubensky, I.A.; Lonser, R.; Zhuang, Z. Troglitazone reduces glyoxalase I protein expression in glioma and potentiates the effects of chemotherapeutic agents (2010), J. Oncol., 2010, 373491.
[Bair 2010] Bair, W.B.; Cabello, C.M.; Uchida, K.; Bause, A.S.; Wondrak, G.T. GLO1 overexpression in human malignant melanoma (2010), Melanoma Res., 20, 85-96.
[Karg 2009] Karg, E.; Papp, F.; Tassi, N.; Janaky, T.; Wittmann, G.; Turi, S. Enhanced methylglyoxal formation in the erythrocytes of hemodialyzed patients (2009), Metab. Clin. Exp., 58, 976-982.
[Thornalley 2010] Thornalley, P.J.; Waris, S.; Fleming, T.; Santarius, T.; Larkin, S.J.; Winklhofer-Roob, B.M.; Stratton, M.R.; Rabbani, N. Imidazopurinones are markers of physiological genomic damage linked to DNA instability and glyoxalase 1-associated tumour multidrug resistance (2010), Nucleic Acids Res., 38, 5432-5442.
[Birkenmeier 2010] Birkenmeier, G.; Stegemann, C.; Hoffmann, R.; Guenther, R.; Huse, K.; Birkemeyer, C. Posttranslational modification of human glyoxalase 1 indicates redox-dependent regulation (2010), PLoS ONE, 5, e10399.
[Thornalley 2009] Thornalley, P.J.; Rabbani, N. Highlights and hotspots of protein glycation in end-stage renal disease (2009), Semin. Dial., 22, 400-404.
[Liu 2011] Liu, M.; Yuan, M.; Li, Z.; Cheng, Y.K.; Luo, H.B.; Hu, X. Structural investigation into the inhibitory mechanisms of indomethacin and its analogues towards human glyoxalase I (2011), Bioorg. Med. Chem. Lett., 21, 4243-4247.
[Takasawa 2011] Takasawa, R.; Tao, A.; Saeki, K.; Shionozaki, N.; Tanaka, R.; Uchiro, H.; Takahashi, S.; Yoshimori, A.; Tanuma, S. Discovery of a new type inhibitor of human glyoxalase I by myricetin-based 4-point pharmacophore (2011), Bioorg. Med. Chem. Lett., 21, 4337-4342.
[Yuan 2011] Yuan, M.; Luo, M.; Song, Y.; Xu, Q.; Wang, X.; Cao, Y.; Bu, X.; Ren, Y.; Hu, X. Identification of curcumin derivatives as human glyoxalase I inhibitors: A combination of biological evaluation, molecular docking, 3D-QSAR and molecular dynamics simulation studies (2011), Bioorg. Med. Chem., 19, 1189-1196.
[Skapare 2011] Skapare, E.; Riekstina, U.; Liepinsh, E.; Konrade, I.; Makrecka, M.; Maurina, B.; Dambrova, M. Flow cytometric analysis of glyoxalase-1 expression in human leukocytes (2011), Cell Biochem. Funct., 29, 171-174.
[Hanssen 2014] Hanssen, N.M.; Stehouwer, C.D.; Schalkwijk, C.G. Methylglyoxal and glyoxalase I in atherosclerosis (2014), Biochem. Soc. Trans., 42, 443-449.
[Deponte 2014] Deponte, M. Glyoxalase diversity in parasitic protists (2014), Biochem. Soc. Trans., 42, 473-478.
[Honek 2014] Honek, J.F. Bacterial glyoxalase I enzymes: structural and biochemical investigations (2014), Biochem. Soc. Trans., 42, 479-484.
[Wortmann 2014] Wortmann, M.; Peters, A.S.; Hakimi, M.; Boeckler, D.; Dihlmann, S. Glyoxalase I (Glo1) and its metabolites in vascular disease (2014), Biochem. Soc. Trans., 42, 528-533.
[Chiba 2012] Chiba, T.; Ohwada, J.; Sakamoto, H.; Kobayashi, T.; Fukami, T.A.; Irie, M.; Miura, T.; Ohara, K.; Koyano, H. Design and evaluation of azaindole-substituted N-hydroxypyridones as glyoxalase I inhibitors (2012), Bioorg. Med. Chem. Lett., 22, 7486-7489.
[Holewinski 2014] Holewinski, R.J.; Creighton, D.J. Inhibition by active site directed covalent modification of human glyoxalase I (2014), Bioorg. Med. Chem., 22, 3301-3308.
[Hikita 2015] Hikita, K.; Yamada, S.; Shibata, R.; Katoh, M.; Murata, T.; Kato, K.; Tanaka, H.; Kaneda, N. Inhibitory effect of isoflavones from Erythrina poeppigiana on the growth of HL-60 human leukemia cells through inhibition of glyoxalase I (2015), Nat. Prod. Commun., 10, 1581-1584 .